Regulated operon: rpmH
Species: Bacillus subtilis 168
Database: DBTBS 4.1

Genes
Genes Synonyms Direction Genome position Function COG ID
rpmH
- 4215255..4215389

rpmH-BAC rpmH-MYC rpmH-STA rpmH-STR  

Operon evidence: Genome analysis
Reference: Moriya S, et al. (1985)

Promoters

Binding factor Regulation Location Absolute position Binding seq.(cis-element) Experimental evidence
SigA Promoter -49:+23 4215404..4215475 ACTAGTGAAGTTGACAATGAATAGGTAACGCAAATATAATAAGTAAGACTGTCTTTAACAGCTATTCCTCGA Ogasawara N, et al. (1985): S1
SigA Promoter -41:+10 4215486..4215536 AAATAAGGTTTCGAAAGTTGAAAAGGTATGGTATCCTATTATGGTTGCAAG Ogasawara N, et al. (1985): S1

Terminator

Terminator sequence Absolute position Position from stop codon Free energy [kcal/mol] Downstream of
GCTTAGGCCACTGAATAATGTCAGTGGTCTTTTTTCACGTTATG
     >>>>>>>>>      <<<<<<<<<
4215232..4215255
0..23
-16.1
rpmH
